# Eplerenone
Organism: Homo sapiens

Receptors in cell-cell communication lists:
NR3C2 (Mineralocorticoid receptor): listed by MetaLinksDB; metabolite binding; score 987; metabolite inhibition